Organism: Parafrankia sp. (strain EAN1pec)

Sub-pathway: heme O from protoheme
Step 1 of 1: Protoheme IX farnesyltransferase, gene ctaB (Franean1_2075), UniProt A8KYS6, EC 2.5.1.141
  heme b + (2E,6E)-farnesyl diphosphate + H2O = Fe(II)-heme o + diphosphate [RHEA:28070]
  Location: Cell membrane; Multi-pass membrane protein
  Evidence for the pathway: by sequence model

Pathway: heme O biosynthesis (porphyrin-containing compound metabolism) in Parafrankia sp. (strain EAN1pec).
